Organism: Homo sapiens

Regulation collected from pathway and interaction resources:
1. IL33 (Interleukin-33) activates [this gene product] [Baccin2019, CellTalkDB, DIP, Guide2Pharma, HINT, HPRD, InnateDB, SIGNOR, SPIKE, UniProt, connectomeDB2020; PMID 29247993, 23980170, 19439663, 16286016, 19559631, 18450470, 19836339, 17145710, 19996325, 20926795, 29763370]
2. AXL (Tyrosine-protein kinase receptor UFO) acts on [this gene product] [Cellinker, Wojtowicz2020; PMID 32822567]
3. EDA (Ectodysplasin-A) acts on [this gene product] [Cellinker; PMID 32589946]
4. HAPLN1 (Hyaluronan and proteoglycan link protein 1) acts on [this gene product] [Cellinker, Wojtowicz2020; PMID 32822567]
5. LTF (Lactotransferrin) acts on [this gene product] [Cellinker, Wojtowicz2020; PMID 32822567]
6. MPIG6B (Megakaryocyte and platelet inhibitory receptor G6b) acts on [this gene product] [Cellinker, Wojtowicz2020; PMID 32822567]
7. SIGLEC9 (Sialic acid-binding Ig-like lectin 9) acts on [this gene product] [Cellinker, Wojtowicz2020; PMID 32822567]
8. FOXP3 (Forkhead box protein P3) regulates transcription of [this gene product] [HTRIdb; PMID 20554955]
9. GATA1 (Erythroid transcription factor) represses transcription of [this gene product] [ARACNe-GTEx, ExTRI, NTNU.Curated, TRRUST, DoRothEA confidence D; PMID 22865859]
10. GATA2 (Endothelial transcription factor GATA-2) induces transcription of [this gene product] [ENCODE-proximal, ExTRI, NTNU.Curated, PAZAR, TRRUST, DoRothEA confidence A; PMID 22865859]
11. HES1 (Transcription factor HES-1) induces transcription of [this gene product] [Pavlidis2021; PMID 25733872]

Intercellular roles and location: adhesion, cell adhesion, cell surface, extracellular, intracellular, ligand, plasma membrane, plasma membrane transmembrane, receptor, secreted, transmembrane, transmembrane predicted
SIGNOR pathways: iCAF signaling in PDAC

Target: IL1RL1
Identifier: Q01638
Protein name: Interleukin-1 receptor-like 1